Reaction: NADH + kynurenate + H(+) + O2 = 7,8-dihydro-7,8-dihydroxykynurenate + NAD(+)
Mass and charge balanced.
Compounds:
- NADH (MNXM10; chebi:57945), C21H27N7O14P2, charge -2, SMILES NC(=O)C1=CN([C@@H]2O[C@H](COP(=O)([O-])OP(=O)([O-])OC[C@H]3O[C@@H](N4C=NC5=C4N=CN=C5N)[C@H](O)[C@@H]3O)[C@@H](O)[C@H]2O)C=CC1
- kynurenate (MNXM1113; chebi:58454), C10H6NO3, charge -1, SMILES O=C([O-])C1=NC2=C(C=CC=C2)C(O)=C1
- H(+) (MNXM1; mnx:PROTON), H, charge 1, SMILES [H+]
- O2 (MNXM735438; chebi:15379), O2, charge 0, SMILES O=O
- 7,8-dihydro-7,8-dihydroxykynurenate (MNXM1535; chebi:58015), C10H8NO5, charge -1, SMILES O=C([O-])C1=CC(O)=C2C=CC(O)C(O)C2=N1
- NAD(+) (MNXM8; chebi:57540), C21H26N7O14P2, charge -1, SMILES NC(=O)C1=CC=C[N+]([C@@H]2O[C@H](COP(=O)([O-])OP(=O)([O-])OC[C@H]3O[C@@H](N4C=NC5=C4N=CN=C5N)[C@H](O)[C@@H]3O)[C@@H](O)[C@H]2O)=C1

The same reaction in each source database:
- KEGG: 4-Hydroxy-2-quinolinecarboxylic acid + Oxygen + NADH + H+ <=> 7,8-Dihydro-7,8-dihydroxykynurenate + NAD+
- ModelSEED: NADH + O2 + H+ + Kynurenate = NAD + 7,8-Dihydro-7,8-dihydroxykynurenate

Names: kynurenate:oxygen oxidoreductase (hydroxylating); R03439; kynurenine 7,8-hydroxylase
EC numbers: 1.14.99.2 (kynurenine 7,8-hydroxylase)
Source identifiers: KEGG R03439, ModelSEED rxn02463
MetaNetX MNXR108171
